Glycoprotein Metabolism in Saccharomyces cerevisiae
Subsystem of Szappanos2011_GeneticInteractionNetwork_YeastMetabolism (BioModels MODEL1107190000), a genome-scale metabolic model of Saccharomyces cerevisiae. It holds 7 reactions and 16 genes.

1. Dolichol kinase (DOLK), EC 2.7.1.108
   CTP + Dolichol => CDP + Dolichol phosphate + H  (cytosol)
   Genes: SEC59

2. Dolichyl phosphate D mannosyltransferase (DOLPMTcer), EC 2.4.1.83
   Dolichol phosphate [cytosol] + GDP D mannose [cytosol] => GDP [cytosol] + Dolichyl phosphate D mannose [endoplasmic_Reticulum]
   Genes: DPM1

3. Dolichyl phosphate mannose protein mannosyltransferase endoplasmic reticular (DOLPMMer), EC 2.4.1.109
   Dolichyl phosphate D mannose => Dolichol phosphate + H + Mannan  (endoplasmic_Reticulum)
   Genes: (PMT1 and PMT2) or PMT3 or PMT4 or PMT5 or PMT6

4. Glycolipid 1 3 alpha D mannosyltransferase Golgi apparatus (G13MTg), EC 2.4.1.132
   GDP D mannose + beta D Mannosyldiacetylchitobiosyldiphosphodolichol => GDP + H + alpha D mannosyl beta D mannosyl diacylchitobiosyldiphosphodolichol  (Golgi_Apparatus)

5. Glycolipid 1 6 alpha D mannosyltransferase Golgi apparatus (G16MTg)
   GDP D mannose + alpha D mannosyl beta D mannosyl diacylchitobiosyldiphosphodolichol => GDP + H + alpha D mannosyl 2 beta D mannosyl diacetylchitobiosyldiphosphodolichol  (Golgi_Apparatus)

6. Glycolipid 1 2 alpha D mannosyltransferase Golgi apparatus (G12MT1g), EC 2.4.1.131
   GDP D mannose + alpha D mannosyl 2 beta D mannosyl diacetylchitobiosyldiphosphodolichol => GDP + H + alpha D mannosyl 3 beta D mannosyl diacetylchitodiphosphodolichol  (Golgi_Apparatus)
   Genes: KRE2 or KTR1 or KTR2 or KTR3 or KTR4 or KTR5 or KTR6 or YUR1

7. Glycolipid 1 2 alpha D mannosyltransferase Golgi apparatus (G12MT2g), EC 2.4.1.131
   GDP D mannose + alpha D mannosyl 3 beta D mannosyl diacetylchitodiphosphodolichol => GDP + H + alpha D Mannosyl 4 beta D mannosyl diacetylchitobiosyldiphosphodolichol  (Golgi_Apparatus)
   Genes: KRE2 or KTR1 or KTR2 or KTR3 or KTR4 or KTR5 or KTR6 or YUR1